Pathway: Phototransduction
KEGG reference pathway map04744
Class: Organismal Systems > Sensory system

Phototransduction is a biochemical process by which the photoreceptor cells generate electrical signals in response to captured photons. The vertebrate cascade starts with the absorption of photons by the photoreceptive pigments, the rhodopsins, which consist of a membrane embedded chromophore, 11-cis-retinal, and a G-protein-coupled receptor, opsin. The photon isomerizes 11-cis-retinal to all-trans-retinal which induces a structural change that activates the opsin. This triggers hydrolysis of cGMP by activating a transducinphosphodiesterase 6 (PDE6) cascade, which results in closure of the cGMP-gated cation channels (CNG) in the plasma membrane and membrane hyperpolarization. The hyperpolarization of the membrane potential of the photoreceptor cell modulates the release of neurotransmitters to downstream cells. Recovery from light involves the deactivation of the light- activated intermediates: photolyzed rhodopsin is phosphorylated by rhodopsin kinase (RK) and subsequently capped off by arrestin; GTP-binding transducin alpha subunit deactivates through a process that is stimulated by RGS9.

Interactions and regulation
- Calcium cation binds GUCA1.
- GUCA1 inhibits GUCY2D_E/GUCY2F.
- GUCY2D_E/GUCY2F activates 3',5'-Cyclic GMP.
- RCVRN inhibits GRK1_7.
- RCVRN binds Calcium cation.
- Calcium cation binds CALM.
- CALM inhibits CNGA1/CNGB1.
- 3',5'-Cyclic GMP binds CNGA1/CNGB1.
- RCVRN dissociates from Calcium cation.
- GRK1_7 inhibits RHO by phosphorylation.
- RHO activates GNAT1_2/GNB1/GNGT1.
- GNAT1_2/GNB1/GNGT1 activates PDE6A/PDE6B/PDE6G.
- SAG inhibits RHO.
- RGS9 inhibits GNAT1_2/GNB1/GNGT1.
- Magnesium cation binds GUCA1.
- GUCA1 activates GUCY2D_E/GUCY2F.
- RHO binds 11-cis-Retinal.
- Retinal binds RHO.
- 3',5'-Cyclic GMP dissociates from CNGA1/CNGB1.

Orthologs on the map
- rhodopsin kinase (GRK1_7, K00909) [EC 2.7.11.14]: human GRK7, GRK1
- calmodulin (CALM, K02183): human CALML6, CALML5, CALM1, CALM2, CALM3, CALML3, CALML4; budding yeast CMD1
- rhodopsin (RHO, OPN2, K04250): human RHO
- guanine nucleotide-binding protein G(I)/G(S)/G(T) subunit beta-1 (GNB1, K04536): human GNB1; budding yeast STE4
- guanine nucleotide-binding protein G(T) subunit gamma-T1 (GNGT1, K04548): human GNGT1
- guanine nucleotide-binding protein G(t) subunit alpha 1/2 (GNAT1_2, K04631): human GNAT1, GNAT2
- cyclic nucleotide gated channel alpha 1 (CNGA1, K04948): human CNGA1
- cyclic nucleotide gated channel beta 1 (CNGB1, K04952): human CNGB1
- guanylate cyclase activator 1 (GUCA1, K08328): human GUCA1ANB-GUCA1A, GUCA1A, GUCA1B, GUCA1C
- rod cGMP-specific 3',5'-cyclic phosphodiesterase subunit alpha (PDE6A, K08718) [EC 3.1.4.35]: human PDE6A
- guanylate cyclase 2D/E (GUCY2D_E, K12321) [EC 4.6.1.2]: human GUCY2F, GUCY2D
- guanylate cyclase 2F (GUCY2F, K12322) [EC 4.6.1.2]: human GUCY2F
- solute carrier family 24 (sodium/potassium/calcium exchanger), member 1 (SLC24A1, NCKX1, K13749): human SLC24A1
- rod cGMP-specific 3',5'-cyclic phosphodiesterase subunit beta (PDE6B, K13756) [EC 3.1.4.35]: human PDE6B
- retinal rod rhodopsin-sensitive cGMP 3',5'-cyclic phosphodiesterase subunit gamma (PDE6G, K13759): human PDE6G
- recoverin (RCVRN, K13764): human RCVRN
- regulator of G-protein signaling 9 (RGS9, K13765): human RGS9
- S-arrestin (SAG, K19627): human SAG

Compounds
- Calcium cation (C00076)
- GMP (C00144)
- Potassium cation (C00238)
- Magnesium cation (C00305)
- Retinal (C00376)
- 3',5'-Cyclic GMP (C00942)
- Sodium cation (C01330)
- 11-cis-Retinal (C02110)

Related pathways
- Retinol metabolism (map00830)

Cross-references
- GO: 0009586

References
- Yau KW and Hardie RC. Phototransduction motifs and variations. Cell 139:246-64 (2009) doi:10.1016/j.cell.2009.09.029
- Koch KW et al. Photoreceptor specific guanylate cyclases in vertebrate phototransduction. Mol Cell Biochem 230:97-106 (2002)
- Jindrova H. Vertebrate phototransduction: activation, recovery, and adaptation. Physiol Res 47:155-68 (1998) PMID:9803480
- Ebrey T and Koutalos Y. Vertebrate photoreceptors. Prog Retin Eye Res 20:49-94 (2001) doi:10.1016/S1350-9462(00)00014-8
- Pepe IM. Recent advances in our understanding of rhodopsin and phototransduction. Prog Retin Eye Res 20:733-59 (2001) doi:10.1016/S1350-9462(01)00013-1
- Kramer RH and Molokanova E. Modulation of cyclic-nucleotide-gated channels and regulation of vertebrate phototransduction. J Exp Biol 204:2921-31 (2001)
- Larhammar D et al. Evolution of vertebrate rod and cone phototransduction genes. Philos Trans R Soc Lond B Biol Sci 364:2867-80 (2009) doi:10.1098/rstb.2009.0077
- Dizhoor AM et al. Mg2+/Ca2+ cation binding cycle of guanylyl cyclase activating proteins (GCAPs): role in regulation of photoreceptor guanylyl cyclase. Mol Cell Biochem 334:117-24 (2010) doi:10.1007/s11010-009-0328-6
- Krizaj D and Copenhagen DR. Calcium regulation in photoreceptors. Front Biosci 7:d2023-44 (2002)
- Shichida Y and Imai H. Visual pigment: G-protein-coupled receptor for light signals. Cell Mol Life Sci 54:1299-315 (1998) PMID:9893707
- Pugh EN Jr et al. Photoreceptor guanylate cyclases: a review. Biosci Rep 17:429-73 (1997) PMID:9419388
- Luo DG et al. How vision begins: an odyssey. Proc Natl Acad Sci U S A 105:9855-62 (2008) doi:10.1073/pnas.0708405105
- Peshenko IV and Dizhoor AM. Activation and inhibition of photoreceptor guanylyl cyclase by guanylyl cyclase activating protein 1 (GCAP-1): the functional role of Mg2+/Ca2+ exchange in EF-hand domains. J Biol Chem 282:21645-52 (2007) doi:10.1074/jbc.M702368200
- Ridge KD et al. Phototransduction: crystal clear. Trends Biochem Sci 28:479-87 (2003) doi:10.1016/S0968-0004(03)00172-5
- PubMed ids linked to this entry: 11070368, 11551982, 11587916, 11952100, 12161344, 13678959, 17545152, 18632568, 19720650, 19837030, 19953307, 9803480, 9893707, 9419388
